# Kinase;PDGFR
Organism: Homo sapiens
Source: Surfaceome, subclasses

Members (5):
- CSF1R, FLT3, KIT, PDGFRA, PDGFRB